# SAH_riboswitch regulon

Organism: Xanthomonas axonopodis pv. citri str. 306
Source: RegPrecise 3
Regulator type: RNA regulatory element
Size: 1 genes in 1 operons
Method: comparative genomics reconstruction; positions are relative to the first gene's start codon

Regulated operons:
Operon ahcY
  Element: TCTCGTCGAGGGGCG... at -145 (score 37.1)
  ahcY (XAC0804): Adenosylhomocysteinase (EC 3.3.1.1)

Biological process: Methionine metabolism
Effector: S-adenosylhomocysteine
Regulator family: RF01057
Regulog: SAH_riboswitch - Xanthomonadales
